Menaquinones (cpd27501) in ModelSEED biochemistry

formula C16H15O2R, charge 0; SMILES *CC(=C)C=Cc1c(C)c(O)c2ccccc2c1O

Synonyms: a vitamin K2

MetaCyc Menaquinones

Formed in:
- DMSO + Menaquinols <=> H2O + Methyl sulfide + Menaquinones (rxn19546, EC 1.8.5.3)
- Fumarate + Menaquinols <=> Succinate + Menaquinones (rxn20745, EC 1.3.5.4)
- S-Adenosyl-L-methionine + Demethylmenaquinones <=> S-Adenosyl-homocysteine + H+ + Menaquinones (rxn21179, EC 2.1.1.163)
- 2 NO + Menaquinols <=> H2O + Nitrous oxide + Menaquinones (rxn22424, EC 1.7.5.2)
- O2 [inside] + 4 H+ [inside] + 2 Menaquinols [inside] <=> 2 H2O [inside] + 4 H+ [outside] + 2 Menaquinones [inside] (rxn22486, EC 1.10.3.12)
- H+ [outside] + Nitrate [inside] + Menaquinols [inside] <=> H2O [inside] + Nitrite [inside] + Menaquinones [inside] (rxn26054, EC 1.7.5.1)
- H+ + (CH3)3NO + Menaquinols <=> H2O + (CH3)3N + Menaquinones (rxn26269, EC 1.7.2.3)
- 2 Cytochromes-C-Oxidized + Menaquinols <=> 2 H+ + 2 Cytochromes-C-Reduced + Menaquinones (rxn40888, EC 7.1.1.h)
- H2O2 + Menaquinols <=> 2 H2O + Menaquinones (rxn44530)
- 3 H+ [inside] + Nitrate [inside] + Menaquinols [inside] <=> H2O [inside] + 2 H+ [outside] + Nitrite [inside] + Menaquinones [inside] (rxn45148)
- O2 [inside] + 8 H+ [inside] + 2 Menaquinols [inside] <=> 2 H2O [inside] + 8 H+ [outside] + 2 Menaquinones [inside] (rxn45859, EC 7.1.1.e)
- H+ + Nitrate + Menaquinols <=> H2O + Nitrite + Menaquinones (rxn45975)
- 2 Cytochromes-C-Oxidized [outside] + Menaquinols [inside] <=> 2 H+ [outside] + 2 Cytochromes-C-Reduced [outside] + Menaquinones [inside] (rxn57574)
- Menaquinols + 2 an oxidized type I cytochrome c3 <=> 2 H+ + Menaquinones + 2 a reduced type I cytochrome c3 (rxn57910)
- 2 H+ [inside] + Fumarate [inside] + Menaquinols [inside] <=> Succinate [inside] + 2 H+ [outside] + Menaquinones [inside] (rxn58562)
- H+ [inside] + Pyridine oxide [outside] + Menaquinols [inside] <=> H2O [outside] + H+ [outside] + Pyridine [outside] + Menaquinones [inside] (rxn58584)
- Fumarate [inside] + Menaquinols [outside] <=> Succinate [inside] + Menaquinones [outside] (rxn58610)
- H+ [inside] + Nitrate [outside] + Menaquinols [inside] <=> H2O [outside] + Nitrite [outside] + Menaquinones [inside] (rxn58682)
- H2O2 [outside] + Menaquinols [inside] <=> 2 H2O [outside] + Menaquinones [inside] (rxn58696)
- H+ [outside] + (CH3)3NO [outside] + Menaquinols [inside] <=> H2O [outside] + (CH3)3N [outside] + Menaquinones [inside] (rxn58775)
- Protoporphyrin [inside] + 3 Menaquinols [outside] <=> ProtoporphyrinogenIX [inside] + 3 Menaquinones [outside] (rxn58806)
- Acceptor + Menaquinols <=> Donor-H2 + Menaquinones (rxn60504)
Consumed in:
- H2 + Menaquinones <=> Menaquinols (rxn17049, EC 1.12.5.1)
- Formate [inside] + 2 H+ [outside] + Menaquinones [outside] <=> CO2 [inside] + H+ [inside] + Menaquinols [outside] (rxn19717, EC 1.1.5.6)
- 2 H+ + 2 e- + Menaquinones <=> Menaquinols (rxn26157)
- 2 H+ [inside] + H2 [outside] + Menaquinones [inside] <=> 2 H+ [outside] + Menaquinols [inside] (rxn26158, EC 1.12.99.6)
- NADH + H+ + Menaquinones <=> NAD + Menaquinols (rxn26317, EC 1.6.5.-)
- ProtoporphyrinogenIX + 3 Menaquinones <=> Protoporphyrin + 3 Menaquinols (rxn26364, EC 1.3.5.3)
- S-Dihydroorotate + Menaquinones <=> Orotate + Menaquinols (rxn26430, EC 1.3.5.2)
- L-Malate + Menaquinones <=> Oxaloacetate + Menaquinols (rxn27006, EC 1.1.5.4)
- Menaquinones + DSBBPROT-MONOMER <=> Menaquinols + MONOMER0-4142 (rxn41921)
- H+ + Sulfite + H2S + Menaquinones <=> H2S2O3 + Menaquinols (rxn42407)
- H2O + Sulfite + Menaquinones <=> Sulfate + H+ + Menaquinols (rxn44357, EC 1.8.5.6)
- Glycerol-3-phosphate + Menaquinones <=> Glycerone-phosphate + Menaquinols (rxn44862)
- Formate [outside] + 2 H+ [inside] + Menaquinones [inside] <=> CO2 [outside] + H+ [outside] + Menaquinols [inside] (rxn46636)
- NADH [inside] + 5 H+ [inside] + Menaquinones [inside] <=> NAD [inside] + 4 H+ [outside] + Menaquinols [inside] (rxn47398)
- 2 S-Adenosyl-L-methionine + Menaquinones + Reduced-flavodoxins <=> S-Adenosyl-homocysteine + L-Methionine + 5'-Deoxyadenosine + Oxidized-flavodoxins + 8-Methylmenaquinones (rxn48281)
- Menaquinones + a reduced QmoABC electron-transfer protein complex <=> Menaquinols + an oxidized QmoABC electron-transfer protein complex (rxn57630)
- Menaquinones + a reduced AprM electron-transfer protein <=> Menaquinols + an oxidized AprM electron-transfer protein (rxn57684)
- H2O [outside] + Methyl sulfide [outside] + Menaquinones [inside] <=> DMSO [outside] + Menaquinols [inside] (rxn58471)
- 2 S-Adenosyl-L-methionine + Menaquinones + Reduced-flavodoxins <=> S-Adenosyl-homocysteine + L-Methionine + 5'-Deoxyadenosine + Oxidized-flavodoxins + a 7-methylmenaquinone (rxn58515)
- NADH [inside] + H+ [inside] + Na+ [inside] + Menaquinones [inside] <=> NAD [inside] + Na+ [outside] + Menaquinols [inside] (rxn58589)
- NADPH [inside] + H+ [inside] + Menaquinones [outside] <=> NADP [inside] + Menaquinols [outside] (rxn58621)
- NADH [inside] + H+ [inside] + Menaquinones [outside] <=> NAD [inside] + Menaquinols [outside] (rxn58635)
- S-Dihydroorotate [inside] + Menaquinones [outside] <=> Orotate [inside] + Menaquinols [outside] (rxn58668)
- H+ [inside] + H2 [outside] + Menaquinones [inside] <=> H+ [outside] + Menaquinols [inside] (rxn58713)
- Glycerol-3-phosphate [inside] + Menaquinones [outside] <=> Glycerone-phosphate [inside] + Menaquinols [outside] (rxn58801)
- 2 H+ [outside] + 2 e- [inside] + Menaquinones [inside] <=> Menaquinols [inside] (rxn59160)
- 2 H+ [inside] + 2 e- [outside] + Menaquinones [outside] <=> Menaquinols [outside] (rxn59208)
- NAD + 7 H+ + 2 Benzoyl-CoA + Menaquinones + 8 Reduced-ferredoxins <=> NADH + 2 Cyclohexa-1,5-dienecarbonyl-CoA + Menaquinols + 8 Oxidized-ferredoxins (rxn59960)